Curated model of A. baumannii ATCC 19606 (BioModels MODEL2406250008): Metabolic pathways; rn01120 Microbial metabolism in diverse environments
Organism: Acinetobacter baumannii ATCC 19606 = CIP 70.34 = JCM 6841
1 reaction and 1 gene.

reaction | equation | compartment | EC | gene rule | PMID
methanol:hydrogen-peroxide oxidoreductase | Hydrogen peroxide + Methanol → 2 H2O + Formaldehyde | cytoplasm | 1.11.1.6, 1.11.1.7, 1.11.1.21 | PROKKA_01281 | -